cyanate degradation (MetaCyc pathway)

3 reactions in ModelSEED biochemistry, ordered through shared intermediates.

1. H+ + H2CO3 <=> H2O + CO2
  carbonate hydro-lyase (carbon-dioxide-forming), rxn00102; EC 4.2.1.1; dG'0 0.8 +/- 0.0 kcal/mol (Group contribution)
2. H+ + H2CO3 + Cyanate => CO2 + Carbamate
  Cyanate C-N-lyase, rxn02529; EC 4.2.1.104
3. 2 H+ + Carbamate => CO2 + NH3
  carbamate hydro-lyase, rxn05064; EC 3.5.1.110, 4.2.1.104; dG'0 3.5 +/- 1.0 kcal/mol (Group contribution)

Classes: Nitrogen Compound Metabolism; Detoxification; Inorganic Nutrient Metabolism; Degradation/Utilization/Assimilation